Organism: Listeria monocytogenes serovar 1/2a (strain ATCC BAA-679 / EGD-e)

Member: Lipoyl-[GcvH]:protein N-lipoyltransferase, gene lipL (lmo2566), UniProt Q8Y489, EC 2.3.1.200
  N(6)-[(R)-lipoyl]-L-lysyl-[glycine-cleavage complex H protein] + L-lysyl-[lipoyl-carrier protein] = L-lysyl-[glycine-cleavage complex H protein] + N(6)-[(R)-lipoyl]-L-lysyl-[lipoyl-carrier protein] [RHEA:16413] PMID:21768091
  Evidence for the pathway: experimental (PMID:21768091)

Pathway: protein lipoylation via exogenous pathway (protein modification) in Listeria monocytogenes serovar 1/2a (strain ATCC BAA-679 / EGD-e).
